Simplified overview of signaling from common types of DNA damage to the DDR and cell cycle checkpoint pathways
Glioblastoma in adults: a Society for Neuro-Oncology (SNO) and European Society of Neuro-Oncology (EANO) consensus review on current management and future directions. Patrick Y Wen, et al. Neuro Oncol. 2020 Aug;22(8):1073-1113. PMC7594557, Fig. 11

A simplified overview of signaling from common types of DNA damage to the DDR and cell cycle checkpoint pathways. Initial damage is sensed by proteins including the histone γ -H2AX, which is rapidly phosphorylated by ATM at a specific serine residue in response to chromatin structure alteration at DBS sites, activating recruitment of repair proteins including BRCA1 and the MRN complex (MRE11, Rad51, NBS1). DSB repair is undertaken by the end-joining pathway involving the kinase DNA-PK and Ku protein binding partners and the homologous recombination pathway involving Rad51 and associated proteins. Single strand breaks (SSB) and replication stress leading to stalled replication forks activate PARP which in turn recruits repair factors including XRCC1 and promotes chromatin remodeling at the break site and base excision repair. ATR and ATM function both in the initial signaling cascade and as transducers to downstream activation of the cell cycle checkpoints inhibitors, Chk1 and Chk2 producing cell cycle delay to facilitate repair. Points in the pathway at which specific inhibitors are available are indicated. As predicted from their roles in the DDR pathway, ATM and ATR inhibitors sensitize to a broad range of DNA damaging agents causing single or double strand breaks. PARPi and cell cycle checkpoint inhibitors including Wee1 inhibitors are specifically effective in cells undergoing rapid replication. DSB = Double Strand Break; SSB = Single Strand Break.

Possible Homo sapiens genes, matched automatically to the figure's text: SSB, MRE11, RAD50, H2AX, TOPBP1, BRCA1, ATRIP, BRCA2, RAD51, ATM, ATR, CDC25A, E2F1, CDK6, CDK4, CDK2, CDK1
